Primary bile acid biosynthesis (pathway)

ModelSEED model template for microbial. Each reaction is followed by the functional roles that bring it into a model.

NADPH + O2 + H+ + Cholesterol <=> H2O + NADP + 7alpha-Hydroxycholesterol (rxn01067; conditional)
NAD + 7alpha-Hydroxycholesterol <=> NADH + H+ + 7alpha-Hydroxycholest-4-en-3-one (rxn02972; conditional)
  requires: cholest-5-ene-3beta,7alpha-diol 3beta-dehydrogenase (EC 1.1.1.181)
NADPH + O2 + H+ + 7alpha-Hydroxycholest-4-en-3-one <=> H2O + NADP + 7alpha,12alpha-Dihydroxycholest-4-en-3-one (rxn03297; conditional)
NADP + 7alpha,12alpha-Dihydroxy-5beta-cholestan-3-one <=> NADPH + H+ + 7alpha,12alpha-Dihydroxycholest-4-en-3-one (rxn03294; conditional)
H2O + Glycochenodeoxycholate <=> Glycine + Chenodiol (rxn02795; conditional)
ATP + CoA + Chenodiol <=> PPi + AMP + Chenodeoxycholoyl-CoA (rxn02794; conditional)
Propionyl-CoA + Chenodeoxycholoyl-CoA <=> CoA + 3alpha,7alpha-Dihydroxy-5beta-24-oxocholestanoyl-CoA (rxn14138; conditional)
NAD + 3alpha,7alpha,24-Trihydroxy-5beta-cholestanoyl-CoA <=> NADH + H+ + 3alpha,7alpha-Dihydroxy-5beta-24-oxocholestanoyl-CoA (rxn03287; conditional)
  requires: 3-hydroxyacyl-CoA dehydrogenase (EC 1.1.1.35)
H2O + Taurochenodeoxycholate <=> Taurine + Chenodiol (rxn02796; conditional)
Taurine + Choloyl-CoA <=> CoA + H+ + Taurocholate (rxn02640; conditional)
H2O + Taurocholate <=> Taurine + Cholate (rxn02015; conditional)
ATP + CoA + Cholate <=> PPi + AMP + Choloyl-CoA (rxn02014; conditional)
Glycine + Choloyl-CoA <=> CoA + H+ + Glycocholate (rxn02638; conditional)
H2O + Glycocholate <=> Glycine + Cholate (rxn04068; conditional)
NADPH + O2 + H+ + 5beta-Cholestane-3alpha,7alpha-diol <=> H2O + NADP + 5beta-Cholestane-3alpha,7alpha,26-triol (rxn03283; conditional)
5beta-Cholestane-3alpha,7alpha,26-triol => 2 H+ + 3alpha,7alpha-Dihydroxy-5beta-cholestan-26-al (rxn15777; conditional)
NADPH + O2 + H+ + 3alpha,7alpha,12alpha-Trihydroxycoprostane <=> H2O + NADP + 5beta-Cholestane-3alpha,7alpha,12alpha,26-tetrol (rxn03284; conditional)
5beta-Cholestane-3alpha,7alpha,12alpha,26-tetrol => 2 H+ + 3alpha,7alpha,12alpha-Trihydroxy-5beta-cholestan-26-al (rxn15778; conditional)
H2O + 3alpha,7alpha-Dihydroxy-5beta-cholest-24-enoyl-CoA <=> 3alpha,7alpha,24-Trihydroxy-5beta-cholestanoyl-CoA (rxn03286; conditional)
NAD + 3alpha,7alpha,12alpha,24-Tetrahydroxy-5beta-cholestanoyl-CoA <=> NADH + H+ + 3alpha,7alpha,12alpha-Trihydroxy-5beta-24-oxocholestanoyl-CoA (rxn03289; conditional)
  requires: 3-hydroxyacyl-CoA dehydrogenase (EC 1.1.1.35)
NAD + (24R,25R)-3alpha,7alpha,12alpha,24-Tetrahydroxy-5beta-cholestan-26- oyl-CoA <=> NADH + H+ + 3alpha,7alpha,12alpha-Trihydroxy-5beta-24-oxocholestanoyl-CoA (rxn15495; gapfilling)
Propionyl-CoA + Choloyl-CoA <=> CoA + 3alpha,7alpha,12alpha-Trihydroxy-5beta-24-oxocholestanoyl-CoA (rxn02639; conditional)
3alpha,7alpha,12alpha,24-Tetrahydroxy-5beta-cholestanoyl-CoA <=> H2O + 3alpha,7alpha,12alpha-Trihydroxy-5beta-cholest-24-enoyl-CoA (rxn03290; conditional)
(24R,25R)-3alpha,7alpha,12alpha,24-Tetrahydroxy-5beta-cholestan-26- oyl-CoA <=> H2O + 3alpha,7alpha,12alpha-Trihydroxy-5beta-cholest-24-enoyl-CoA (rxn15496; gapfilling)
NAD + 5beta-Cholestane-3alpha,7alpha-diol <=> NADH + H+ + 7alpha-Hydroxy-5beta-cholestan-3-one (rxn03292; conditional)
  requires: 3alpha-hydroxysteroid dehydrogenase (B-specific) (EC 1.1.1.50)
NADP + 7alpha-Hydroxy-5beta-cholestan-3-one <=> NADPH + H+ + 7alpha-Hydroxycholest-4-en-3-one (rxn03291; conditional)
NADP + 5beta-Cholestane-3alpha,7alpha-diol <=> NADPH + H+ + 7alpha-Hydroxy-5beta-cholestan-3-one (rxn03293; conditional)
  requires: 3alpha-hydroxysteroid dehydrogenase (B-specific) (EC 1.1.1.50)
NAD + 3alpha,7alpha,12alpha-Trihydroxycoprostane <=> NADH + H+ + 7alpha,12alpha-Dihydroxy-5beta-cholestan-3-one (rxn03295; conditional)
  requires: 3alpha-hydroxysteroid dehydrogenase (B-specific) (EC 1.1.1.50)
NADP + 3alpha,7alpha,12alpha-Trihydroxycoprostane <=> NADPH + H+ + 7alpha,12alpha-Dihydroxy-5beta-cholestan-3-one (rxn03296; conditional)
  requires: 3alpha-hydroxysteroid dehydrogenase (B-specific) (EC 1.1.1.50)
NADPH + O2 + H+ + Cholesterol <=> H2O + NADP + Cerebrosterol (rxn04986; conditional)
NADPH + O2 + H+ + Cerebrosterol <=> H2O + NADP + (24S)-Cholest-5-ene-3beta,7alpha,24-triol (rxn04987; conditional)
NAD + (24S)-Cholest-5-ene-3beta,7alpha,24-triol <=> NADH + H+ + 7alpha,24-Dihydroxy-4-cholesten-3-one (rxn14319; conditional)
  requires: cholest-5-ene-3beta,7alpha-diol 3beta-dehydrogenase (EC 1.1.1.181)
NADPH + O2 + H+ + 25-Hydroxycholesterol <=> H2O + NADP + 7alpha,25-Dihydroxycholesterol (rxn04988; conditional)
NAD + 7alpha,25-Dihydroxycholesterol <=> NADH + H+ + 7alpha,25-Dihydroxy-4-cholesten-3-one (rxn13980; conditional)
  requires: cholest-5-ene-3beta,7alpha-diol 3beta-dehydrogenase (EC 1.1.1.181)
NADPH + O2 + H+ + Cholesterol <=> H2O + NADP + 26-Hydroxycholesterol (rxn14072; conditional)
NADPH + O2 + H+ + 26-Hydroxycholesterol <=> H2O + NADP + 7alpha,27-Dihydroxycholesterol (rxn03499; conditional)
NAD + 7alpha,27-Dihydroxycholesterol <=> NADH + H+ + 7alpha,26-Dihydroxy-4-cholesten-3-one (rxn14174; conditional)
  requires: cholest-5-ene-3beta,7alpha-diol 3beta-dehydrogenase (EC 1.1.1.181)
2 NADPH + 2 O2 + H+ + 7alpha,26-Dihydroxy-4-cholesten-3-one <=> 3 H2O + 2 NADP + 7alpha-Hydroxy-3-oxo-4-cholestenoate (rxn14236; conditional)
NAD + 3beta,7alpha-Dihydroxy-5-cholestenoate <=> NADH + H+ + 7alpha-Hydroxy-3-oxo-4-cholestenoate (rxn14049; conditional)
  requires: cholest-5-ene-3beta,7alpha-diol 3beta-dehydrogenase (EC 1.1.1.181)
(25R)-3alpha,7alpha-Dihydroxy-5beta-cholestanoyl-CoA <=> (25S)-3alpha,7alpha-Dihydroxy-5beta-cholestanoyl-CoA (rxn14274; conditional)
H2O + Choloyl-CoA <=> CoA + H+ + Cholate (rxn05049; conditional)
NADPH + O2 + H+ + 3beta-Hydroxy-5-cholestenoate <=> H2O + NADP + 3beta,7alpha-Dihydroxy-5-cholestenoate (rxn14303; conditional)
2 NADPH + 2 O2 + H+ + 26-Hydroxycholesterol <=> 3 H2O + 2 NADP + 3beta-Hydroxy-5-cholestenoate (rxn14371; conditional)
Glycine + Chenodeoxycholoyl-CoA => CoA + H+ + Chenodeoxyglycocholate (rxn25891; gapfilling)